Organism: Homo sapiens
Source: GPCRdb, subfamily

Members (5):
- CHRM1, CHRM2, CHRM3, CHRM4, CHRM5

Category: Acetylcholine receptors (muscarinic)